MNXR200762: reaction in the MetaNetX namespace

Reaction: 3-hydroxypropanal (MNXM1526) + NADP(+) (MNXM5) + H2O (WATER) = 2 H(+) (MNXM1) + NADPH (MNXM738702) + 3-hydroxypropanoate (MNXM872)
Mass and charge balanced.

The same reaction in each source database:
- Rhea 59428: 3-hydroxypropanal + NADP(+) + H2O = 3-hydroxypropanoate + NADPH + 2 H(+)
